Reaction: GDP + a Lewis b epitope = GDP-beta-L-fucose + an alpha-L-Fuc-(1->2)-beta-D-Gal-(1->3)-beta-D-GlcNAc derivative
Not balanced or not checked.

The same reaction in each source database:
- MetaCyc: GDP-beta-L-fucose + an H type 1 histo-blood group antigen => a Lewis b epitope + GDP + H+
- ModelSEED: GDP-beta-L-fucose + Type-1-H-Antigen = GDP + Antigen-Leb

Names: 3-galactosyl-N-acetylglucosaminide 4-alpha-L-fucosyltransferase
EC numbers: 2.4.1.65 (3-galactosyl-N-acetylglucosaminide 4-alpha-L-fucosyltransferase)
Source identifiers: MetaCyc RXN-18252, ModelSEED rxn44353
MetaNetX MNXR121542
